chondroitin synthase
KEGG ortholog K13500
Symbol: fcbD
EC: 2.4.1.175, 2.4.1.226

[Reactions catalysed]
UDP-N-acetyl-D-galactosamine + D-Glucuronyl-N-acetyl-1,3-beta-D-galactosaminylproteoglycan <=> UDP + N-Acetyl-beta-D-galactosaminyl-1,4-beta-D-glucuronyl-N-acetyl-1,3-beta-D-galactosaminylproteoglycan (R04603)
UDP-D-glucuronate + G00158 <=> UDP + G00159 (R05931)
UDP-N-acetyl-D-galactosamine + G00159 <=> UDP + G00160 (R05932)
UDP-D-glucuronate + G00160 <=> UDP + G00180 (R05933)
UDP-N-acetyl-D-galactosamine + G00180 <=> UDP + G00161 (R05934)
UDP-glucuronate + N-Acetyl-beta-D-galactosaminyl-(1->4)-beta-D-glucuronosylproteoglycan <=> UDP + beta-D-Glucuronosyl-(1->3)-N-acetyl-beta-D-galactosaminyl-(1->4)-beta-D-glucuronosylproteoglycan (R07336)

[Pathways]
Glycosaminoglycan biosynthesis - chondroitin sulfate / dermatan sulfate (map00532)
Metabolic pathways (map01100)

[Functional classification]
KEGG Orthology (KO) > Brite Hierarchies > Protein families: metabolism > Glycosyltransferases
Enzymes > 2. Transferases > 2.4  Glycosyltransferases > 2.4.1  Hexosyltransferases > 2.4.1.175  glucuronosyl-N-acetylgalactosaminyl-proteoglycan 4-beta-N-acetylgalactosaminyltransferase
Enzymes > 2. Transferases > 2.4  Glycosyltransferases > 2.4.1  Hexosyltransferases > 2.4.1.226  N-acetylgalactosaminyl-proteoglycan 3-beta-glucuronosyltransferase
Glycosyltransferases > Glycan extension > O-Glycan
Glycosyltransferase reactions [br08203.html] > N-Acetylgalactosaminyltransferase reactions
Glycosyltransferase reactions [br08203.html] > Glucuronyltransferase reactions

[Cross-references]
GO: 0047238 0050510
CAZy: GT2

[References]
DeAngelis PL and Padgett-McCue AJ. Identification and molecular cloning of a chondroitin synthase from Pasteurella multocida type F. J Biol Chem 275:24124-9 (2000) doi:10.1074/jbc.M003385200
